Organism: Rickettsia prowazekii (strain Madrid E)

Sub-pathway: UDP-alpha-D-glucuronate from UDP-alpha-D-glucose
Step 1 of 1: UDP-glucose 6-dehydrogenase, gene udg (RP779), UniProt O05973, EC 1.1.1.22
  UDP-alpha-D-glucose + 2 NAD(+) + H2O = UDP-alpha-D-glucuronate + 2 NADH + 3 H(+) [RHEA:23596]

Pathway: UDP-alpha-D-glucuronate biosynthesis (nucleotide-sugar biosynthesis) in Rickettsia prowazekii (strain Madrid E).
